# CMP-N-acetylneuraminate:alpha-N-acetylneuraminyl-2,3-beta-D-galactoside alpha-2,8-N-acetylneuraminyltransferase
KEGG reaction R04583

Equation
CMP-N-acetylneuraminate + GM3 <=> CMP + GD3

Compounds
  CMP (C00055, C9H14N3O8P)
  CMP-N-acetylneuraminate (C00128, C20H31N4O16P)
  GM3 (C04730, C42H73N2O21R)
  GD3 (C06133, C53H90N3O29R)

Substrate-product pairs
  CMP / CMP-N-acetylneuraminate (RC00009)
  GM3 / GD3 (RC00265)

Enzymes
  2.4.99.9 Transferred to (EC 2.4.3.8)

Comment
  Same as: R05940
